Theoretical scheme of the oligosaccharides signaling on alternative oxydase pathway, via ABA-dependant and independent regulation
Unraveling the Initial Plant Hormone Signaling, Metabolic Mechanisms and Plant Defense Triggering the Endomycorrhizal Symbiosis Behavior. Alberico Bedini, et al. Front Plant Sci. 2018;9:1800. PMC6304697, F5

Candidate Homo sapiens genes, from OCR of the figure and alias matching: ABI3
